Pathway: pentose and glucuronate interconversion
Organism: Xanthomonas campestris pv. campestris (strain ATCC 33913 / DSM 3586 / NCPPB 528 / LMG 568 / P 25)

Class: Carbohydrate metabolism

Member: Uronate isomerase, gene uxaC (XCC4117), UniProt Q8P3F4, EC 5.3.1.12
  D-glucuronate = D-fructuronate [RHEA:13049]
  aldehydo-D-galacturonate = keto-D-tagaturonate [RHEA:27702]
  Evidence for the pathway: by sequence model
